Nicotinate and nicotinamide metabolism in Lactococcus raffinolactis WiKim0068
Characterization of a potential probiotic bacterium Lactococcus raffinolactis WiKim0068 isolated from fermented vegetable using genomic and in vitro analyses. Min Young Jung, et al. BMC Microbiol. 2020;20:136. PMC7251713, F6

Nicotinate and nicotinamide metabolism in Lactococcus raffinolactis WiKim0068. Red boxes indicate enzymes in the nicotinate and nicotinamide metabolic pathway present in the strain WiKim0068
